Automatic matches of the figure's words to Homo sapiens gene names (unchecked): VHL, CUL2, RBX1, TGFA

Caption: Molecular targeting of the VHL pathway in clear cell renal carcinoma: Mutation of the VHL gene in clear cell kidney cancer results in increased accumulation of HIF and the resulting increase in transcription of downstream targets such as VEGF, Glut-1, and TGFα (A). Mutation of the VHL gene in the α domain (demonstrated here) inhibits binding to elongin C and formation of the VHL complex.[] Mutations in other parts of the gene, such as the β domain, prevents binding to and ubiquitin mediated degradation of HIF.[] Potential disease-specific therapeutic approaches include agents which block the function of HIF (B), VEGFR, or EGFR (C). (From LINEHAN WM, ZBAR B: Focus on kidney cancer. Cancer cell (2004) 6(3):223-228.)[]
Paper: Genetic Basis for Kidney Cancer. Elizabeth Cartwright Pfaffenroth, et al. Expert Opin Biol Ther. ;8(6):779-790. PMC2768039, F2
Pathway figure: Genetic Basis for Kidney Cancer.
